Pathway figure: Sustainable Electrosynthesis of Propylamines through Nitrogen Reduction on a MoS2 Catalyst
Paper: Sustainable
Electrosynthesis of Propylamines through
Nitrogen Reduction on a MoS2 Catalyst. Caio V. S. Almeida, et al. ACS Electrochem. 2026 Feb 12;2(3). PMC12969268, F5

Caption: Hypothetical reaction pathway for the catalytic amination of acetone during the NRR to isopropylamine and diisopropylamine over MoS2/CP
